EC 1.1.1.306, S-(hydroxymethyl)mycothiol dehydrogenase (SABIO-RK enzyme)
Other names: S-(hydroxymethyl)mycothiol:NAD+ oxidoreductase; NAD/factor-dependent formaldehyde dehydrogenase; mycothiol-dependent formaldehyde dehydrogenase
Class: Oxidoreductases > Acting on the CH-OH group of donors > With NAD(+) or NADP(+) as acceptor

Reactions measured:
- NAD+ + Formaldehyde + Mycothiol <-> NADH + H+ + S-Formylmycothiol